arseno-mycothiol (cpd23272) in ModelSEED biochemistry

formula C17H30AsN2O15S, charge -1, mass 610.0; SMILES CC(=O)N[C@@H](CS[As](=O)([O-])O)C(=O)N[C@H]1[C@@H](O[C@@H]2[C@H](O)[C@H](O)[C@@H](O)[C@H](O)[C@H]2O)O[C@H](CO)[C@@H](O)[C@@H]1O; InChIKey UFFVRAZTLALLGR-FQBKTPCVSA-M

Synonyms: (1S,2R,3R,4S,5S,6R)-2,3,4,5,6-pentahydroxycyclohexyl 2-[(N-acetyl-S-arsonato-L-cysteinyl)amino]-2-deoxy-alpha-D-glucopyranoside; arsenomycothiol(2-); mycothiol-arsenate adduct; mycothiol-arsenate conjugate

MetaCyc CPD-12152; ChEBI 59655

Formed in:
- H+ + Arsenate + Mycothiol => H2O + arseno-mycothiol (rxn21471, EC 2.8.4.2)
Consumed in:
- arseno-mycothiol + Mycoredoxins <=> Arsenite + Mycothiol-mycoredoxin-mixed-disulfides (rxn21473, EC 1.20.4.3)
- arseno-mycothiol + L-Cysteine-Desulfurases <=> Arsenite + Mycothiol-mycoredoxin-mixed-disulfides (rxn42656, EC 1.20.4.3)
- H+ + arseno-mycothiol + L-Cysteine-Desulfurases <=> Arsenite + [mycoredoxin]-S-mycothiol-L-cysteine (rxn53625)